Kyoto Encyclopedia of Genes and Genomes (KEGG) pathway analysis of differentially expressed genes (DEGs) related to MAPK signaling pathway–plant at 6 and 24 h post acetoin treatment
Acetoin Promotes Plant Growth and Alleviates Saline Stress by Activating Metabolic Pathways in Lettuce Seedlings. Chaowei Zhou, et al. Plants (Basel). 2024 Dec;13(23). PMC11644064, F5

Kyoto Encyclopedia of Genes and Genomes (KEGG) pathway analysis of differentially expressed genes (DEGs) related to MAPK signaling pathway–plant at 6 and 24 h post acetoin treatment. KEGG pathway analysis of DEGs related to MAPK signaling pathway–plant at 6 (A) and 24 h (B). Red and green indicate up- and downregulated genes, respectively and the numbers on the left represent the differential expression of genes. ABA represents abscisic acid; PYR/PYL, PP2C, SnRK2, MAPKKK17/18, MKK3/9, ETR/ERS, CTR1, EIN3/EIL, ERF1, PDF1.2, CHIB, CALM/CML, RbohD, and OXI1 represent the genes encoding abscisic acid receptor PYR/PYL family, protein phosphatases 2C, SNF1-related type 2 protein kinase, mitogen-activated protein kinase kinase kinase 17/18, mitogen-activated protein kinase 3/9, ethylene receptor, serine/threonine-protein kinase CTR1, ethylene-insensitive protein 3, ethylene-responsive transcription factor 1, defensin-like protein 16, basic endochitinase B, calmodulin/calmodulin-like protein, respiratory burst oxidase homologous protein D, and serine/threonine-protein kinase OXI1, respectively. MPK1/2, MPK7/14, MPK3/6, and MPK8 represents the genes encoding mitogen-activated protein kinase 1/2, 7/14, 3/6, and 8, respectively

Possible Homo sapiens genes, matched automatically to the figure's text: SFRP4, MAP2K3, CALCR, SLC31A1, CCDC174, EBF1, EBF2, ZFP36L1, ETF1, TFAP2C, PPM1A, PPP2CA, BCR, CALM2, CALM3, PICALM, SNAP91, CALM1
